ST8SIA1 (Homo sapiens): relations recorded in KEGG
Pathway Commons derived these pairs by rule from the database's reactions. Any PMIDs belong to those reactions, and may not test the pair.

ST8SIA1 catalyses a step that follows the step catalysed by ADPRM; ENTPD3.